Reaction: H2O + D-myo-Inositol 1,3-bisphosphate <-> Phosphate + 1D-myo-Inositol 1-phosphate (SABIO-RK)

Rattus norvegicus: phosphatidylinositol-3-phosphatase (EC 3.1.3.64).
  D-myo-Inositol 1,3-bisphosphate + H2O => Phosphate + 1D-myo-Inositol 1-phosphate; rate law Michaelis-Menten; recombinant; pH 6.5, 37 °C; Km(D-myo-Inositol 1,3-bisphosphate) 8e-07 M, concentration(D-myo-Inositol 1,3-bisphosphate) 0 to 3.3e-05 M, Vmax 0.001067 mol s^-1 g^-1
Rattus norvegicus: phosphatidylinositol-3-phosphatase (EC 3.1.3.64). Source: Isolation and characterization of two 3-phosphatases that hydrolyze both phosphatidylinositol 3-phosphate and inositol 1,3-bisphosphate (PMID 1655747).
  D-myo-Inositol 1,3-bisphosphate + H2O => Phosphate + 1D-myo-Inositol 1-phosphate; tissue brain; rate law Michaelis-Menten; recombinant; pH 6.5, 37 °C; Km(D-myo-Inositol 1,3-bisphosphate) 3.7e-06 M, concentration(D-myo-Inositol 1,3-bisphosphate) 0 to 3.3e-05 M, Vmax 0.0002667 mol s^-1 g^-1